An enzyme

## Reaction
- dTDP-3-amino-3,6-dideoxy-alpha-D-glucopyranose + 2-oxoglutarate = dTDP-3-dehydro-6-deoxy-alpha-D-glucopyranose + L-glutamate

## Reactions in KEGG
- dTDP-3-oxo-6-deoxy-D-glucose + L-Glutamate <=> dTDP-3-amino-3,6-dideoxy-D-glucose + 2-Oxoglutarate (R06423)

## Substrates
- dTDP-3-amino-3,6-dideoxy-alpha-D-glucopyranose; 2-oxoglutarate

## Products
- dTDP-3-dehydro-6-deoxy-alpha-D-glucopyranose; L-glutamate

## Pathways
- Polyketide sugar unit biosynthesis (map00523)
- O-Antigen nucleotide sugar biosynthesis (map00541)
- Metabolic pathways (map01100)
- Biosynthesis of secondary metabolites (map01110)

Name of this enzyme: dTDP-3-amino-3,6-dideoxy-alpha-D-glucopyranose transaminase
EC 2.6.1.89
Class: Transferases > Transferring nitrogenous groups > Transaminases
Systematic name: dTDP-3-amino-3,6-dideoxy-alpha-D-glucopyranose:2-oxoglutarate aminotransferase
Also called: TylB; TDP-3-keto-6-deoxy-D-glucose 3-aminotransferase; TDP-3-dehydro-6-deoxy-D-glucose 3-aminotransferase; dTDP-3-keto-6-deoxy-D-glucose 3-aminotransferase; dTDP-3-dehydro-6-deoxy-D-glucose 3-aminotransferase

## Comment
- A pyridoxal-phosphate protein. The reaction occurs in the reverse direction. The enzyme is involved in biosynthesis of D-mycaminose.

## Orthologs
- dTDP-3-amino-3,6-dideoxy-alpha-D-glucopyranose transaminase (tylB, K19854)
- dTDP-3-amino-3,6-dideoxy-alpha-D-glucopyranose transaminase (qdtB, K24250)

## History
- EC 2.6.1.89 created 2011

## References
- Melancon CE 3rd et al. Characterization of TDP-4-keto-6-deoxy-D-glucose-3,4-ketoisomerase from the D-mycaminose biosynthetic pathway of Streptomyces fradiae: in vitro activity and substrate specificity studies. Biochemistry 46:577-90 (2007) PMID:17209568
